Organism: Homo sapiens

Components:
1. OOEP (Oocyte-expressed protein homolog, UniProt A6NGQ2)
2. NLRP5 (NACHT, LRR and PYD domains-containing protein 5, UniProt P59047)
3. KHDC3L (KH domain-containing protein 3, UniProt Q587J8)
4. PADI6 (Inactive protein-arginine deiminase type-6, UniProt Q6TGC4)
5. NLRP7 (NACHT, LRR and PYD domains-containing protein 7, UniProt Q8WX94)
6. TLE6 (Transducin-like enhancer protein 6, UniProt Q9H808-1)
7. NLRP2 (NACHT, LRR and PYD domains-containing protein 2, UniProt Q9NX02)

Evidence: biological system reconstruction evidence based on inference from background scientific knowledge used in manual assertion (ECO:0005547)
References: PMID 37148315, PMID 25542835, PMID 29606347, PMID 27525657

Complex: Subcortical maternal complex
Complex Portal accession: CPX-2210

Essential role in zygote progression beyond the first embryonic cell divisions potentially by controlling spindle positioning through regulation of subcortical F-actin. It is present in the subcortex of eggs and preimplantation embryos and is excluded from regions of cell-cell contact in the cleavage-stage embryo. It segregates to the outer cells of morulae and blastocysts, and is absent in the embryo inner cell mass.

Gene Ontology: establishment of spindle localization (GO:0051293); subcortical maternal complex (GO:0106333); cell cortex (GO:0005938); positive regulation of embryonic development (GO:0040019)